Subunit: NAA15
Organism: Homo sapiens

Complexes listed under this subunit:
- NAA10, NAA15, NAA50 [PDB; PDB:6ppl]
- NAA10, NAA15, NAA50, HYPK [PDB; PDB:6pw9]
- NAA10, NAA15, HYPK [PDB, hu.MAP2; PDB:6c95]
- NatA complex: NAA10, NAA16, NAA11, NAA15, NAA50 [Compleat; PMID 14517307]
- NatA: NAA10 x2, NAA15 x2 [ComplexPortal, PDB, SIGNOR, hu.MAP; PMID 30054468, 14755292, 15496142; PDB:6c9m]
- NatA N-alpha-acetyltransferase complex, NAA11-NAA15 variant: NAA11, NAA15 [ComplexPortal; PMID 30054468, 14755292, 16638120]